Sco-GEM: methanol oxidation to carbon dioxide
Organism: Streptomyces coelicolor A3(2)
2 reactions and 2 genes.
The model file names no subsystems; reactions are grouped by the subsystem or pathway that their identifiers have in BiGG, VMH, KEGG or MetaCyc, so a group may be only a fragment of its pathway.

1. S-(hydroxymethyl)mycothiol aldolase (spontaneous) (HMMSHALDs)
   Formaldehyde + mycothiol (reduced) → S-hydroxymethylmycothiol  (cytoplasm)

2. mycothiol-dependent formaldehyde dehydrogenase (MYCFORM), EC 1.1.1.306
   S-hydroxymethylmycothiol + NAD+ → S-formylmycothiol + H+ + NADH  (cytoplasm)
   Genes: SCO1705 or G_SCO0741 [SCO0741]